MNXR178150: Formate dehydrogenase

Reaction: menaquinol-8 + CO2 = formate + MK-8
Not balanced or not checked.
Compounds:
- menaquinol-8 (MNXM1368770; chebi:61684), C51H74O2, charge 0, SMILES CC(C)=CCC/C(C)=C/CC/C(C)=C/CC/C(C)=C/CC/C(C)=C/CC/C(C)=C/CC/C(C)=C/CC/C(C)=C/CC1=C(C)C(O)=C2C=CC=CC2=C1O
- CO2 (MNXM13; chebi:16526), CO2, charge 0, SMILES O=C=O
- formate (MNXM39; chebi:15740), CHO2, charge -1, SMILES [H]C(=O)[O-]
- MK-8 (MNXM727796; seedM:cpd29620)
EC numbers: 1.2.1.2 (Transferred entry: 1.17.1.9)

The same reaction in each source database:
- ModelSEED rxn27862 (Formate dehydrogenase; FORMATEDEHYDROG-RXN.c): Formate + H+ + MK-8 = CO2 + Menaquinol 8
